vRNA Synthesis

Organism: Homo sapiens
Source: Reactome R-HSA-192814

Parent pathway: Influenza Viral RNA Transcription and Replication

The synthesis of full-length negative strand viral RNA from a cRNA template is believed to follow the same principles as the synthesis of cRNA from a vRNA template. The cRNA, complexed with viral nucleocapsid (NP) protein, is used as template by the trimeric viral polymerase (Pritlove, 1995; Vreede, 2004; Crow, 2004), and newly synthesized vRNA molecules are immediately packaged with NP molecules to form ribonucleoprotein complexes (Vreede, 2004). There is some evidence that the production of vRNA-containing vRNP occurs in the nuclear matrix as well as the nucleoplasm (Takizawa, 2006).
References, PMID: 15308750, 16513387, 15163719, 7561757

Steps in order:

(1) Initiation of vRNA Synthesis
Initiation of synthesis of the viral genomic RNA (vRNA) is thought to require hairpin (or panhandle/corkscrew) RNA loop structures formed by both the 5' and 3' ends of the cRNA (Pritlove, 1995; Crow, 2004; Park, 2003; Deng, 2006). The cRNA promoter has a similar structure to the vRNA promoter, but slight sequence differences are believed to result in a stronger cRNA promoter. As with the vRNA promoter, the polymerase is thought to first bind to the 5' end of the cRNA, then to the 3' end, and subsequently initiate RNA synthesis.
For efficient Influenza virus (IAV) replication, several cellular barriers and host factors must be overtaken by the virus to complete its life cycle.
The host factor PARP1 has been demonstrated to participate in cellular events responding to DNA damage or cellular stress.
PARP1 is an interacting partner of IAV polymerases required for efficient IAV replication and necessary for synthesis of the viral nucleoprotein (NP).
Inputs: Viral Polymerase + cRNP
Outputs: Initiated cRNA-vRNA Complex
Location: nucleoplasm
Enzyme or catalyst: Viral Polymerase, RNA-directed RNA polymerase activity (EC 2.7.7.48)
Positive regulators: NP:PARP1
Where:
  Viral Polymerase = complex of PA, PB2, PB1
  cRNP = complex of 24 NP, Influenza cRNA (complete)
  Initiated cRNA-vRNA Complex = complex of Viral Polymerase, cRNP
  NP:PARP1 = complex of NP, PARP1
References, PMID: 16474140, 15163719, 12771209, 7561757
Leads to: step 2

(2) vRNA Extension
vRNA is synthesized from the complementary cRNA strand by the trimeric polymerase complex, and bound by free NP protein (Honda, 1988; Mikulasova, 2000; Neumann, 2004). The PB1 subunit, with PA, catalyzes extension (Nakagawa, 1996). The cRNA is released.
Inputs: NTP(4-) + Initiated cRNA-vRNA Complex + 24 NP
Outputs: Influenza cRNA (complete) + vRNA (Genomic):NP Complex + Viral Polymerase + cRNP
Location: nucleoplasm
Enzyme or catalyst: Viral Polymerase, RNA-directed RNA polymerase activity (EC 2.7.7.48)
Where:
  NTP(4-) = nucleoside 5'-triphoshate(4-)
  vRNA (Genomic):NP Complex = complex of vRNA (genomic), 24 NP
  vRNA (genomic) = any of Genomic RNA Segment 1 (Unknown), Genomic RNA Segment 2 (Unknown), Genomic RNA Segment 3 (Unknown), Genomic RNA Segment 4 (Unknown), Genomic RNA Segment 5 (Unknown), Genomic RNA Segment 6 (Unknown), Genomic RNA Segment 7 (Unknown), Genomic RNA Segment 8 (NS)
References, PMID: 11252672, 8709268, 15298169, 3243763

Participating genes (1): PARP1
Influenza A virus (A/Puerto Rico/8/1934(H1N1)) genes: NP, PA, PB1, PB2
Influenza A virus genes: NS, Unknown